Model for replication stress and its aftermath in the absence of BRCA2
BRCA2 suppresses replication stress-induced mitotic and G1 abnormalities through homologous recombination. Weiran Feng, et al. Nat Commun. 2017;8:525. PMC5597640, F9

Model for replication stress and its aftermath in the absence of BRCA2. BRCA2 suppresses replication stress and DNA under replication in non-transformed cells primarily through RAD51-mediated HR repair of DNA damage. Protection of stalled replication forks from MRE11-mediated degradation plays a minor role. Upon BRCA2 deficiency, single-stranded DNA lesions accumulate in G2, generated, in part, by fork reversal (not shown) and hyper-resection. Unrepaired DNA damage perturbs the timely completion of DNA replication, leading to under replication. During early mitosis, the compensatory mitotic DNA synthesis pathway is insufficient, such that these unresolved DNA structures lead to anaphase abnormalities and formation of 53BP1 nuclear bodies in the next G1 phase. G1 arrest and cellular senescence mediated by p53 and p53-independent apoptosis are in turn triggered to ultimately result in cell inviability

Automatic matches of the figure's words to Homo sapiens gene names (unchecked): BRCA2, RAD51, MRE11
